Reaction: Na(+) [side 1] + L-glutamate [side 1] = Na(+) [side 2] + L-glutamate [side 2]
Mass and charge balanced. Transport between compartments.
Compounds:
- Na(+) (MNXM27; chebi:29101), Na, charge 1, SMILES [Na+]
- L-glutamate (MNXM741173; chebi:29985), C5H8NO4, charge -1, SMILES [NH3+][C@@H](CCC(=O)[O-])C(=O)[O-]

The same reaction in each source database:
- BiGG: L-Glutamate [cytosol] + Sodium [cytosol] = L-Glutamate [chloroplast] + Sodium [chloroplast]
- BiGG: L-Glutamate [mitochondrion] + Sodium [mitochondrion] = L-Glutamate [cytosol] + Sodium [cytosol]
- BiGG: L-Glutamate [cytosol] + Sodium [cytosol] = L-Glutamate [extracellular] + Sodium [extracellular]
- BiGG: L-Glutamate [cytosol] + Sodium [cytosol] = L-Glutamate [periplasm] + Sodium [periplasm]
- ModelSEED: L-Glutamate [outside] + Na+ [outside] = L-Glutamate [inside] + Na+ [inside]
- ModelSEED: L-Glutamate [inside] + Na+ [inside] = L-Glutamate [outside] + Na+ [outside]
- VMH: Sodium [extracellular] + L-glutamate [extracellular] => L-glutamate [cytosol] + Sodium [cytosol]
- VMH: Sodium [periplasm] + L-glutamate [periplasm] => L-glutamate [cytosol] + Sodium [cytosol]
- VMH: Sodium [extracellular] + L-glutamate [extracellular] => Sodium [cytosol] + L-glutamate [cytosol]

Names: Glutamate:Na+ symporter, chloroplast; Glutamate:Na+ symporter, mitochondrial; Na+/glutamate symport; Na+/glutamate symport (periplasm); GLUt4; Glutamate:Na+ symporter; GLUt4pp; R_GLUNA1th; R_GLUNA1tm

Source identifiers: BiGG GLUNA1th, BiGG GLUNA1tm, BiGG GLUt4, BiGG GLUt4pp, ModelSEED rxn05298, ModelSEED rxn08632, ModelSEED rxn34377, ModelSEED rxn34501, VMH GLUt4r, VMH GLUt4rpp, VMH r1144, VMH r1144pp
MetaNetX MNXR195441
